Tunicamycin
Danio rerio, Comparative Toxicogenomics Database, MeSH D014415

Tunicamycin results in increased expression of mRNA:
- atf6, ddit3, eif2ak3, eif2s1a, ern1, hsp90b1, hspa5, xbp1 (PMID 30592132)

Effects on cell and tissue processes:
- Tunicamycin results in increased lipid droplet formation, in Liver (PMID 30592132)
- Tunicamycin results in increased positive regulation of IRE1-mediated unfolded protein response, in Embryo, Nonmammalian (PMID 30592132)
- Tunicamycin results in increased positive regulation of PERK-mediated unfolded protein response, in Embryo, Nonmammalian (PMID 30592132)
- Tunicamycin results in increased positive regulation of PERK-mediated unfolded protein response, in Liver (PMID 30592132)
